A compound

## Properties
* Formula: C14H18N2O4
* Exact mass: 278.1267
* Mol weight: 278.30

## Reactions
* N1-(5-Phospho-alpha-D-ribosyl)-5,6-dimethylbenzimidazole + H2O <=> this compound + Orthophosphate (R04594, EC 3.1.3.73)
* Cobamide coenzyme + GMP <=> Adenosine-GDP-cobinamide + this compound (R05223, EC 2.7.8.26)
* Cobamide coenzyme + H2O <=> Adenosyl cobinamide phosphate + this compound (R12857)

## Pathways
* Porphyrin metabolism (map00860)
* Metabolic pathways (map01100)
* Biosynthesis of cofactors (map01240)

## Modules
* Cobalamin biosynthesis, cobyrinate a,c-diamide => cobalamin (M00122)

The compound described above: alpha-Ribazole
KEGG compound C05775
Also called: N1-(alpha-D-Ribosyl)-5,6-dimethylbenzimidazole

## Cross-references
* CAS: 132-13-8
* PubChem: 8070
* ChEBI: 10329 177263
* NIKKAJI: J10.013G
